Pathway figure: Schematic of viral RNA recognition and antiviral signal activation by RIG-I and MDA5
Paper: How RIG-I like receptors activate MAVS. Bin Wu, et al. Curr Opin Virol. ;12:91-98. PMC4470786, Fig. 1
Automatic matches of the figure's words to Homo sapiens gene names (unchecked): IFNA21, IFNA13, IFNA8, IFNA2, IFNB1, IFNA5, IFNA10, IFNA14, IFNA16, IFNA17, MAVS, IFIH1, IFNA7, IFNA1, IFNA6, IFNA4

Caption: (A) Schematic of viral RNA recognition and antiviral signal activation by RIG-I and MDA5. Both receptors utilize MAVS on mitochondria (or peroxisome) for activation of the downstream signaling pathway. This review focuses on the interactions between the CARD domains of RIG-IMDA5 and MAVS. See (B) for details. (B) Antiviral signal activation requires monomer-to-filament transition of MAVS CARD, which in turn requires homo-oligomerization of RIG-I/MDA5 2CARDs. There are at least two mutually non-exclusive mechanisms that induce 2CARD oligomerization; ubiquitin-mediated and filament-induced mechanisms.
